dla (ZFIN:ZDB-GENE-980526-29)
GO-CAM causal activity model. Organism: Danio rerio.

Annotated activities:
- dla acts causally upstream of or within diencephalon development [mutant phenotype: PMID 21148001]
- dla acts causally upstream of or within inner ear receptor cell differentiation [mutant phenotype: PMID 10572043]
- dla acts causally upstream of or within neural crest cell development [mutant phenotype: PMID 10851132]
- dla acts causally upstream of or within neurogenesis [mutant phenotype: PMID 10851132]
- dla acts causally upstream of or within regulation of Notch signaling pathway [genetic interaction: PMID 24681783]
- dla acts causally upstream of or within embryonic pattern specification [mutant phenotype: PMID 15366005]
- dla acts causally upstream of or within notochord cell differentiation [mutant phenotype: PMID 10074451]
- dla acts causally upstream of or within midbrain development [genetic interaction: PMID 21148001]
- dla acts causally upstream of or within hypochord development [mutant phenotype: PMID 10074451]
- dla acts causally upstream of or within ventral spinal cord interneuron differentiation [genetic interaction: PMID 24768892]
- dla acts causally upstream of or within floor plate development [mutant phenotype: PMID 10074451]
- dla has protein binding; input mib1 [physical interaction: PMID 15013799]
Other statements:
- dla (located in cell cortex) [direct assay: PMID 19924821]
- dla (located in plasma membrane) [direct assay: PMID 19924821]